Reaction: CO2 (MNXM13) + 2-Oxo-8-methylthiooctanoic acid (MNXM3821) = 3-(5'-Methylthio)pentylmalic acid (MNXM5506)
Not balanced or not checked.

The same reaction in each source database:
- ModelSEED: 3-(5'-Methylthio)pentylmalate = CO2 + H+ + 8-Methylthio-2-octanoic acid

Names: 3-(5'-methylthio)pentylmalate oxidoreductase (decarboxylating); R08636; RXNQT-4171.d
EC numbers: 1.1.1.-
Source identifiers: ModelSEED rxn14122, ModelSEED rxn27016
MetaNetX MNXR137865
